Organism: Mus musculus

Ligands in cell-cell communication lists:
- Icos (Inducible T-cell costimulator): listed by Baccin 2020, ConnectomeDB2025; most lists have ligand and receptor the other way round; inferred from the human pair; membrane ligand; curators' verdict: correct; PMID 23275603

Receptor: Icosl